Aquaporin Z (aqpZ, PA4034); also called Bacterial nodulin-like intrinsic protein

Organism: Pseudomonas aeruginosa PAO1
Location: Cell inner membrane; Multi-pass membrane protein
General function: Involved in transporter activity
Specific function: Channel that permits osmotically driven movement of water in both directions. It is involved in the osmoregulation and in the maintenance of cell turgor during volume expansion in rapidly growing cells. It mediates rapid entry or exit of water in response to abrupt changes in osmolarity

Metabolites
Water

Gene Ontology
Component: cell part; integral to membrane; intrinsic to membrane; membrane; membrane part
Function: transporter activity
Process: establishment of localization; transmembrane transport; transport